A biosynthetic gene cluster
Organism: Streptomyces caniferus (NCBI taxon 285557)
Biosynthetic class: PKS, Type I
Locus: MK303577.1
Annotation: completeness complete, quality questionable.

Genes, in cluster order
scaH1 (QBF51744.1; 238 aa, - strand): hypothetical protein
scaH2 (QBF51745.1; 235 aa, + strand): hypothetical protein
scaH3 (QBF51746.1; 74 aa, - strand): hypothetical protein
scaPT (QBF51747.1; 239 aa, + strand): 4'-phosphopantetheinyl transferase. predicted role: biosynthetic, additional
scaTR1 (QBF51748.1; 958 aa, - strand): LuxR family transcriptional regulator. predicted role: regulatory
scaTR2 (QBF51749.1; 281 aa, - strand): PAS-LuxR transcriptional regulator
scaTR3 (QBF51750.1; 936 aa, - strand): LuxR family transcriptional regulator. predicted role: regulatory
scaTR4 (QBF51751.1; 258 aa, + strand): GntR family transcriptional regulator. predicted role: regulatory
scaTR5 (QBF51752.1; 210 aa, + strand): TetR family transcriptional regulator. predicted role: regulatory
scaDH1 (QBF51753.1; 470 aa, - strand): NDP-hexose 2,3-dehydratase
scaP1 (QBF51754.1; 4213 aa, + strand): type I polyketide synthase. predicted role: biosynthetic; domain order PKS_KS(Hybrid-KS) - PKS_AT - ACP - PKS_KS(Modular-KS) - PKS_AT - PKS_KR - PKS_PP - PKS_KS(Modular-KS) - PKS_AT - PKS_DHt - PKS_KR - ACP - PKS_Docking_Cterm
scaP2 (QBF51755.1; 4949 aa, + strand): type I polyketide synthase. predicted role: biosynthetic; domain order PKS_Docking_Nterm - PKS_KS(Modular-KS) - PKS_AT - PKS_KR - PKS_PP - PKS_KS(Modular-KS) - PKS_AT - PKS_KR - PKS_PP - PKS_KS(Modular-KS) - PKS_AT - PKS_DH - PKS_KR - ACP - PKS_Docking_Cterm
scaP3 (QBF51756.1; 3926 aa, + strand): type I polyketide synthase. predicted role: biosynthetic; domain order PKS_Docking_Nterm - PKS_KS(Modular-KS) - PKS_AT - PKS_DH - PKS_KR - PKS_PP - PKS_KS(Modular-KS) - PKS_AT - PKS_DH - PKS_ER - PKS_KR - ACP - PKS_Docking_Cterm
scaP4 (QBF51757.1; 5289 aa, + strand): type I polyketide synthase. predicted role: biosynthetic; domain order PKS_KS(Modular-KS) - PKS_AT - PKS_KR - PKS_PP - PKS_KS(Modular-KS) - PKS_AT - PKS_DH - PKS_ER - PKS_KR - PKS_PP - PKS_KS(Modular-KS) - PKS_AT - PKS_KR - ACP - PKS_Docking_Cterm
scaP5 (QBF51758.1; 8444 aa, + strand): type I polyketide synthase. predicted role: biosynthetic; domain order PKS_Docking_Nterm - PKS_KS(Modular-KS) - PKS_AT - PKS_KR - PKS_PP - PKS_KS(Modular-KS) - PKS_AT - PKS_KR - PKS_PP - PKS_KS(Modular-KS) - PKS_AT - PKS_DH - PKS_PP - PKS_KS(Modular-KS) - PKS_AT - PKS_KR - PKS_PP - PKS_KS(Modular-KS) - PKS_AT - PKS_DH - PKS_ER - PKS_KR - ACP - PKS_Docking_Cterm
scaP6 (QBF51759.1; 5241 aa, + strand): type I polyketide synthase. predicted role: biosynthetic; domain order PKS_Docking_Nterm - PKS_KS(Modular-KS) - PKS_AT - PKS_KR - PKS_PP - PKS_KS(Modular-KS) - PKS_AT - PKS_DH - PKS_ER - PKS_KR - ACP - PKS_KS(Modular-KS) - PKS_AT - PKS_KR - PKS_PP - PKS_Docking_Cterm
scaP7 (QBF51760.1; 3642 aa, + strand): type I polyketide synthase. predicted role: biosynthetic; domain order PKS_Docking_Nterm - PKS_KS(Modular-KS) - PKS_AT - PKS_KR - PKS_PP - PKS_KS(Modular-KS) - PKS_AT - PKS_DH - PKS_KR - ACP - Thioesterase
scaF1 (QBF51761.1; 67 aa, + strand): ferredoxin. predicted role: other
scaCP1 (QBF51762.1; 404 aa, - strand): cytochrome P450. predicted role: biosynthetic, additional; domains p450
scaGT1 (QBF51763.1; 418 aa, + strand): glycosyltransferase. predicted role: biosynthetic, additional; domains MGT
scaGS (QBF51764.1; 358 aa, + strand): glucose-1-phosphate thymidyltransferase. predicted role: biosynthetic, additional; domains NTP_transf_3
scaDH2 (QBF51765.1; 333 aa, + strand): NDP-glucose-4,6-dehydratase. predicted role: biosynthetic, additional; domain order NAD_binding_4
scaR1 (QBF51766.1; 323 aa, + strand): NAD(P)H-dependent ketoreductase. predicted role: biosynthetic, additional; domains RmlD_sub_bind
scaGT2 (QBF51767.1; 408 aa, + strand): glycosyltransferase. predicted role: biosynthetic, additional; domains MGT
scaDH3 (QBF51768.1; 433 aa, - strand): PMP-dependent NDP-4-keto-hexose 3-dehydratase. predicted role: biosynthetic, additional; domains DegT_DnrJ_EryC1
scaP8 (QBF51769.1; 2390 aa, + strand): type I polyketide synthase. predicted role: biosynthetic; domain order CAL_domain - ACP - PKS_KS(Modular-KS) - PKS_AT - PKS_DH - PKS_KR - ACP
scaS (QBF51770.1; 343 aa, + strand): 3-oxoacyl-ACP synthase. predicted role: biosynthetic; domains ksIII
scaA (QBF51771.1; 145 aa, + strand): cold-shock domain-containing protein. predicted role: regulatory
scaT1 (QBF51772.1; 283 aa, - strand): ABC transporter permease component. predicted role: transport
scaT2 (QBF51773.1; 260 aa, - strand): ABC transporter permease component. predicted role: transport
scaR2 (QBF51774.1; 326 aa, - strand): NAD(P)H-dependent ketoreductase. predicted role: biosynthetic, additional; domains RmlD_sub_bind
scaE (QBF51775.1; 206 aa, - strand): dTDP-4-keto-2,6-dideoxy-3,5-epimerase. predicted role: biosynthetic, additional; domains dTDP_sugar_isom
scaCM (QBF51776.1; 410 aa, - strand): NDP-hexose-3-C-methyltransferase
scaH4 (QBF51777.1; 243 aa, + strand): hypothetical protein
scaST (QBF51778.1; 429 aa, + strand): sulfotransferase
scaSK (QBF51779.1; 201 aa, + strand): adenylyl-sulfate kinase
scaO1 (QBF51780.1; 56 aa, + strand): truncated flavin-dependent oxidoreductase
scaO2 (QBF51781.1; 264 aa, + strand): flavin-dependent oxidoreductase
scaB (QBF51782.1; 70 aa, - strand): truncated IS481 family transposase
scaC (QBF51783.1; 392 aa, - strand): efflux permease, MFS family. predicted role: transport
scaD (QBF51784.1; 183 aa, - strand): acetyltransferase. predicted role: biosynthetic, additional
scaF (QBF51785.1; 348 aa, + strand): LD-carboxypeptidase
scaG (QBF51786.1; 1015 aa, - strand): Nrps. predicted role: biosynthetic, additional; domain order AMP-binding - PCP
scaI (QBF51787.1; 3364 aa, - strand): IPT/TIG domain-containing protein
scaH5 (QBF51788.1; 327 aa, - strand): hypothetical protein. domain order PKS_AT
scaH6 (QBF51789.1; 133 aa, - strand): hypothetical protein
scaT (QBF51790.1; 256 aa, + strand): thioesterase. predicted role: biosynthetic, additional; domain order Thioesterase
scaM1 (QBF51791.1; 301 aa, + strand): menaquinone biosynthesis
scaM2 (QBF51792.1; 422 aa, + strand): menaquinone biosynthesis. predicted role: biosynthetic, additional; domains PF04055
scaF2 (QBF51793.1; 101 aa, - strand): ferredoxin. predicted role: other
scaM3 (QBF51794.1; 389 aa, - strand): menaquinone biosynthesis. predicted role: biosynthetic, additional; domains PF04055
scaJ (QBF51795.1; 360 aa, - strand): putative arylcarboxylate reductase. predicted role: biosynthetic, additional; domain order AMP-binding
scaM4 (QBF51796.1; 287 aa, + strand): menaquinone biosynthesis
scaTR6 (QBF51797.1; 191 aa, - strand): TetR family transcriptional regulator. predicted role: regulatory
scaH7 (QBF51798.1; 148 aa, + strand): hypothetical protein
scaR3 (QBF51799.1; 359 aa, - strand): NDP-hexose-3-ketoreductase. predicted role: biosynthetic, additional
scaCP2 (QBF51800.1; 405 aa, - strand): cytochrome P450. predicted role: biosynthetic, additional; domains p450
scaK (QBF51801.1; 529 aa, - strand): carboxyl-transferase. predicted role: biosynthetic, additional
scaL (QBF51802.1; 441 aa, - strand): ATP-dependent acyl-CoA synthetase. predicted role: biosynthetic, additional; domain order AMP-binding
scaN (QBF51803.1; 302 aa, + strand): putative carboxylesterase. predicted role: biosynthetic, additional; domains PF00561, Abhydrolase_6
scaH8 (QBF51804.1; 61 aa, - strand): hypothetical protein
scaH9 (QBF51805.1; 71 aa, - strand): hypothetical protein

Assembly line
Module 1 on scaP1 (PKS modular): ketosynthase - acyltransferase - ACP
Module 2 on scaP1 (PKS modular): ketosynthase - acyltransferase - ketoreductase (stereochemistry A) - ACP
Module 3 on scaP1 (PKS modular): ketosynthase - acyltransferase - ketoreductase (stereochemistry A) - ACP
Module 4 on scaP2 (PKS modular): ketosynthase - acyltransferase - ketoreductase (stereochemistry A) - ACP
Module 5 on scaP2 (PKS modular): ketosynthase - acyltransferase - ketoreductase (stereochemistry B) - ACP
Module 6 on scaP2 (PKS modular): ketosynthase - acyltransferase - dehydratase - ketoreductase (stereochemistry B) - ACP
Module 7 on scaP3 (PKS modular): ketosynthase - acyltransferase - dehydratase - ketoreductase (stereochemistry B) - ACP
Module 8 on scaP3 (PKS modular): ketosynthase - acyltransferase - dehydratase - enoylreductase - ketoreductase (stereochemistry B) - ACP
Module 9 on scaP4 (PKS modular): ketosynthase - acyltransferase - dehydratase - enoylreductase - ketoreductase (stereochemistry B) - ACP
Module 10 on scaP4 (PKS modular): ketosynthase - acyltransferase - ketoreductase (stereochemistry A) - ACP
Module 11 on scaP4 (PKS modular): ketosynthase - acyltransferase - ketoreductase (stereochemistry B) - ACP
Module 12 on scaP5 (PKS modular): ketosynthase - acyltransferase - ketoreductase (stereochemistry B) - ACP
Module 13 on scaP5 (PKS modular): ketosynthase - acyltransferase - ketoreductase (stereochemistry A) - ACP
Module 14 on scaP5 (PKS modular): ketosynthase - acyltransferase - dehydratase - ACP
Module 15 on scaP5 (PKS modular): ketosynthase - acyltransferase - ketoreductase (stereochemistry B) - ACP
Module 16 on scaP5 (PKS modular): ketosynthase - acyltransferase - dehydratase - enoylreductase - ketoreductase (stereochemistry B) - ACP
Module 17 on scaP6 (PKS modular): ketosynthase - acyltransferase - ketoreductase (stereochemistry A) - ACP
Module 18 on scaP6 (PKS modular): ketosynthase - acyltransferase - dehydratase - enoylreductase - ketoreductase (stereochemistry B) - ACP
Module 19 on scaP6 (PKS modular): ketosynthase - acyltransferase - ketoreductase (stereochemistry B) - ACP
Module 20 on scaP7 (PKS modular): ketosynthase - acyltransferase - ketoreductase (stereochemistry B) - ACP
Module 21 on scaP7 (PKS modular): ketosynthase - acyltransferase - dehydratase - ketoreductase (stereochemistry B) - thioesterase - ACP
Module 22 on scaP8 (PKS trans at starter): ligase - ACP
Module 23 on scaP8 (PKS modular): ketosynthase - acyltransferase - dehydratase - ketoreductase (stereochemistry B) - ACP

References: doi:10.1039/C8OB03115K, url:https://www.chemspider.com/chemical-structure.71592649.html, url:https://coconut.naturalproducts.net/compounds/CNP0428648.1

This cluster makes caniferolide A, caniferolide B, caniferolide C, caniferolide D (MIBiG BGC0001856).

Compounds
caniferolide A: C77H122O31S, 1574.7691 Da; SMILES O[C@H](CCC[C@@H]([C@H](O1)[C@@H]1[C@H](C)[C@@H]([C@H]([C@H]([C@@H]([C@H]([C@H]([C@@H](O[C@@H]2O[C@@H](C)[C@@H](O[C@H]3CC[C@H](OC([C@@H]([C@@H](C4=CC=C(C(C(C)=CC5=O)=O)C5=C4)O)C)=O)[C@@H](C)O3)[C@](C)(O)C2)CC)C)O)C)O)C)O6)O)C[C@@H](O)C[C@H](O)C[C@H]7O[C@](C([C@@H](O)[C@H](C)CC[C@H](O)CCC[C@@H](O)C[C@@H](O)[C@@H](C)/C=C/C6=O)=O)(O)[C@H](O)[C@@H](OS(O)(=O)=O)C7; bioactivity: Antifungal; structure evidence: NMR [doi:10.1039/C8OB03115K, url:https://www.chemspider.com/chemical-structure.71592649.html]; database ids npatlas:NPA025788, pubchem:146682264
caniferolide B: C77H122O28, 1494.8123 Da; SMILES O[C@H](CCC[C@@H]([C@H](O1)[C@@H]1[C@H](C)[C@@H]([C@H]([C@H]([C@@H]([C@H]([C@H]([C@@H](O[C@@H]2O[C@@H](C)[C@@H](O[C@H]3CC[C@H](OC([C@@H]([C@@H](C4=CC=C(C(C(C)=CC5=O)=O)C5=C4)O)C)=O)[C@@H](C)O3)[C@](C)(O)C2)CC)C)O)C)O)C)O6)O)C[C@@H](O)C[C@H](O)C[C@H]7O[C@](C([C@@H](O)[C@H](C)CC[C@H](O)CCC[C@@H](O)C[C@@H](O)[C@@H](C)/C=C/C6=O)=O)(O)[C@H](O)[C@@H](O)C7; bioactivity: Antifungal; structure evidence: NMR [doi:10.1039/C8OB03115K, url:https://coconut.naturalproducts.net/compounds/CNP0428648.1]; database ids pubchem:146682265, npatlas:NPA025789
caniferolide C: C77H122O27, 1478.8174 Da; SMILES O[C@H](CCC[C@@H]([C@H](O1)[C@@H]1[C@H](C)[C@@H]([C@H]([C@H]([C@@H]([C@H]([C@H]([C@@H](O[C@@H]2O[C@@H](C)[C@@H](O[C@H]3CC[C@H](OC([C@@H]([C@@H](C4=CC=C(C(C(C)=CC5=O)=O)C5=C4)O)C)=O)[C@@H](C)O3)[C@](C)(O)C2)CC)C)O)C)O)C)O6)O)C[C@@H](O)C[C@H](O)C[C@H]7O[C@](C([C@@H](O)[C@H](C)CC[C@H](O)CCC[C@@H](O)C[C@@H](O)[C@@H](C)/C=C/C6=O)=O)(O)C([H])[C@@H](O)C7; bioactivity: Antifungal; structure evidence: NMR [doi:10.1039/C8OB03115K]; database ids npatlas:NPA025790, pubchem:146682266
caniferolide D: C77H122O30S, 1558.7742 Da; SMILES O[C@H](CCC[C@@H]([C@H](O1)[C@@H]1[C@H](C)[C@@H]([C@H]([C@H]([C@@H]([C@H]([C@H]([C@@H](O[C@@H]2O[C@@H](C)[C@@H](O[C@H]3CC[C@H](OC([C@@H]([C@@H](C4=CC=C(C(C(C)=CC5=O)=O)C5=C4)O)C)=O)[C@@H](C)O3)[C@](C)(O)C2)CC)C)O)C)O)C)O6)O)C[C@@H](O)C[C@H](O)C[C@H]7O[C@](C(C([H])[C@H](C)CC[C@H](O)CCC[C@@H](O)C[C@@H](O)[C@@H](C)/C=C/C6=O)=O)(O)[C@H](O)[C@@H](OS(O)(=O)=O)C7; bioactivity: Antifungal; structure evidence: NMR [doi:10.1039/C8OB03115K]; database ids npatlas:NPA025791, pubchem:146682267